EC 4.4.1.25: D-cysteate sulfo-lyase

Class: Lyases (EC 4.-.-.-) > Carbon-sulfur lyases (EC 4.4.-.-) > Carbon-sulfur lyases (EC 4.4.1.-)
Reaction catalysed:
- L-cysteate + H2O = sulfite + pyruvate + NH4(+) + H(+)
Rhea reactions: D-cysteate + H2O = sulfite + pyruvate + NH4(+) + H(+) (RHEA:13441)
Comments:
- A pyridoxal 5'-phosphate protein.
- The enzyme cleaves a carbon-sulfur bond, releasing hydrogensulfite and an unstable enamine product that tautomerizes to an imine form, which undergoes a hydrolytic deamination to form pyruvate and ammonia.
- The latter reaction, which can occur spontaneously, can also be catalyzed by EC 3.5.99.10.
- D-Cysteine can also act as a substrate, but more slowly.
- It is converted into pyruvate, sulfide and ammonia.
- The inducible enzyme from Silicibacter pomeroyi DSS-3 forms part of a 3-sulfo-lactate degradation pathway.
Cofactors recorded on its proteins: pyridoxal 5'-phosphate (2)

Swiss-Prot proteins (2 in 2 organisms):
- Roseovarius nubinhibens (strain ATCC BAA-591 / DSM 15170 / ISM): cuyA (A3SQG3)
- Ruegeria pomeroyi (strain ATCC 700808 / DSM 15171 / DSS-3) (Silicibacter pomeroyi): cuyA (Q5LL69)
